Relations of Homo sapiens FERMT2 in PhosphoSitePlus, through Pathway Commons

FERMT2 has its phosphorylation controlled by CDK1 [PMID 18669648, 21712546, 21983960, 25646088, 25884760, 35469017]; IKBKE [PMID 18452278, 18669648, 19651622, 19690332, 20068231, 20071362 and 20 more]; SRC [PMID 20736484, 25884760, 26037143].